Organism: Homo sapiens
Location: Secreted; extracellular space; extracellular matrix
General function: Involved in calcium ion binding
Specific function: Fibrillins are structural components of 10-12 nm extracellular calcium-binding microfibrils, which occur either in association with elastin or in elastin-free bundles. Fibrillin- containing microfibrils provide long-term force bearing structural support
Domains: EGF_CA (PF07645), EGF (PF00008), TB (PF00683)

Associated metabolites
Calcium; Elastin

Gene Ontology
Component: proteinaceous extracellular matrix; extracellular matrix; extracellular region part
Function: calcium ion binding; extracellular matrix structural constituent; structural molecule activity; ion binding; binding; metal ion binding; cation binding

References
PMID 11347906, PMID 15057824, PMID 15221638, PMID 14962672

Protein: Fibrillin-3 (gene FBN3, UniProt Q75N90, HMDBP07681, locus 19p13)